Heterotrimeric G protein complex (GNAS-L, GNB3, GNG3)
Homo sapiens, CORUM

GNAS is alternatively spliced, the variant in this complex is GNAS-L.

Synonyms: GNAS-L-GNB1-GNG3 complex; G protein alpha-beta-gamma trimer; G-protein alpha(s)-L-beta3-gamma3 complex
Functions: heterotrimeric G-protein complex; signal transduction; regulation of G protein-coupled receptor signaling pathway
Cell line: Sf9 cells
Purification: coimmunoprecipitation
Reference: PMID 25733868

Subunits (3):
- GNAS (GNAS complex locus): Guanine nucleotide-binding protein G(s) subunit alpha isoforms short
- GNB3 (G protein subunit beta 3): Guanine nucleotide-binding protein G(I)/G(S)/G(T) subunit beta-3
- GNG3 (G protein subunit gamma 3): Guanine nucleotide-binding protein G(I)/G(S)/G(O) subunit gamma-3
